Equation: icosanoyl-[(phenol)carboxyphthiodiolenone synthase] + 2 (S)-methylmalonyl-CoA + 3 malonyl-CoA + 5 NADPH + 10 H(+) = C32-carboxyphthiodiolenone-[(phenol)carboxyphthiodiolenone synthase] + 5 CO2 + 5 NADP(+) + 5 CoA + 2 H2O
Left side:
- icosanoyl-[(phenol)carboxyphthiodiolenone synthase]: GENERIC:14985; reactive part O-(S-eicosanoylpantetheine-4'-phosphoryl)-L-serine residue (CHEBI:87848)
- 2 x (S)-methylmalonyl-CoA [(S)-methylmalonyl-CoA(5−)]: CHEBI:57327; formula C25H35N7O19P3S, charge -5; SMILES C[C@@H](C(=O)[O-])C(=O)SCCNC(=O)CCNC(=O)[C@H](O)C(C)(C)COP(=O)([O-])OP(=O)([O-])OC[C@H]1O[C@@H](n2cnc3c(N)ncnc32)[C@H](O)[C@@H]1OP(=O)([O-])[O-]
- 3 x malonyl-CoA [malonyl-CoA(5−)]: CHEBI:57384; formula C24H33N7O19P3S, charge -5; SMILES CC(C)(COP(=O)([O-])OP(=O)([O-])OC[C@H]1O[C@@H](n2cnc3c(N)ncnc32)[C@H](O)[C@@H]1OP(=O)([O-])[O-])[C@@H](O)C(=O)NCCC(=O)NCCSC(=O)CC(=O)[O-]
- 5 x NADPH [NADPH(4−)]: CHEBI:57783; formula C21H26N7O17P3, charge -4; SMILES NC(=O)C1=CN([C@@H]2O[C@H](COP(=O)([O-])OP(=O)([O-])OC[C@H]3O[C@@H](n4cnc5c(N)ncnc54)[C@H](OP(=O)([O-])[O-])[C@@H]3O)[C@@H](O)[C@H]2O)C=CC1
- 10 x H(+) [hydron]: CHEBI:15378; formula H, charge 1; SMILES [H+]
Right side:
- C32-carboxyphthiodiolenone-[(phenol)carboxyphthiodiolenone synthase]: GENERIC:14986; reactive part O-(S-C32-carboxyphthiodiolenoneylpantetheine-4'-phosphoryl)-L-serine residue (CHEBI:142236)
- 5 x CO2 [carbon dioxide]: CHEBI:16526; formula CO2, charge 0; SMILES O=C=O
- 5 x NADP(+) [NADP(3−)]: CHEBI:58349; formula C21H25N7O17P3, charge -3; SMILES NC(=O)c1ccc[n+]([C@@H]2O[C@H](COP(=O)([O-])OP(=O)([O-])OC[C@H]3O[C@@H](n4cnc5c(N)ncnc54)[C@H](OP(=O)([O-])[O-])[C@@H]3O)[C@@H](O)[C@H]2O)c1
- 5 x CoA [coenzyme A(4−)]: CHEBI:57287; formula C21H32N7O16P3S, charge -4; SMILES CC(C)(COP(=O)([O-])OP(=O)([O-])OC[C@H]1O[C@@H](n2cnc3c(N)ncnc32)[C@H](O)[C@@H]1OP(=O)([O-])[O-])[C@@H](O)C(=O)NCCC(=O)NCCS
- 2 x H2O [water]: CHEBI:15377; formula H2O, charge 0; SMILES O
Reaction SMILES (left to right): *N[C@@H](COP(=O)([O-])OCC(C)(C)[C@@H](O)C(=O)NCCC(=O)NCCSC(=O)CCCCCCCCCCCCCCCCCCC)C(*)=O.C[C@@H](C(=O)[O-])C(=O)SCCNC(=O)CCNC(=O)[C@H](O)C(C)(C)COP(=O)([O-])OP(=O)([O-])OC[C@H]1O[C@@H](N2C=NC3=C2N=CN=C3N)[C@H](O)[C@@H]1OP(=O)([O-])[O-].C[C@@H](C(=O)[O-])C(=O)SCCNC(=O)CCNC(=O)[C@H](O)C(C)(C)COP(=O)([O-])OP(=O)([O-])OC[C@H]1O[C@@H](N2C=NC3=C2N=CN=C3N)[C@H](O)[C@@H]1OP(=O)([O-])[O-].CC(C)(COP(=O)([O-])OP(=O)([O-])OC[C@H]1O[C@@H](N2C=NC3=C2N=CN=C3N)[C@H](O)[C@@H]1OP(=O)([O-])[O-])[C@@H](O)C(=O)NCCC(=O)NCCSC(=O)CC(=O)[O-].CC(C)(COP(=O)([O-])OP(=O)([O-])OC[C@H]1O[C@@H](N2C=NC3=C2N=CN=C3N)[C@H](O)[C@@H]1OP(=O)([O-])[O-])[C@@H](O)C(=O)NCCC(=O)NCCSC(=O)CC(=O)[O-].CC(C)(COP(=O)([O-])OP(=O)([O-])OC[C@H]1O[C@@H](N2C=NC3=C2N=CN=C3N)[C@H](O)[C@@H]1OP(=O)([O-])[O-])[C@@H](O)C(=O)NCCC(=O)NCCSC(=O)CC(=O)[O-].NC(=O)C1=CN([C@@H]2O[C@H](COP(=O)([O-])OP(=O)([O-])OC[C@H]3O[C@@H](N4C=NC5=C4N=CN=C5N)[C@H](OP(=O)([O-])[O-])[C@@H]3O)[C@@H](O)[C@H]2O)C=CC1.NC(=O)C1=CN([C@@H]2O[C@H](COP(=O)([O-])OP(=O)([O-])OC[C@H]3O[C@@H](N4C=NC5=C4N=CN=C5N)[C@H](OP(=O)([O-])[O-])[C@@H]3O)[C@@H](O)[C@H]2O)C=CC1.NC(=O)C1=CN([C@@H]2O[C@H](COP(=O)([O-])OP(=O)([O-])OC[C@H]3O[C@@H](N4C=NC5=C4N=CN=C5N)[C@H](OP(=O)([O-])[O-])[C@@H]3O)[C@@H](O)[C@H]2O)C=CC1.NC(=O)C1=CN([C@@H]2O[C@H](COP(=O)([O-])OP(=O)([O-])OC[C@H]3O[C@@H](N4C=NC5=C4N=CN=C5N)[C@H](OP(=O)([O-])[O-])[C@@H]3O)[C@@H](O)[C@H]2O)C=CC1.NC(=O)C1=CN([C@@H]2O[C@H](COP(=O)([O-])OP(=O)([O-])OC[C@H]3O[C@@H](N4C=NC5=C4N=CN=C5N)[C@H](OP(=O)([O-])[O-])[C@@H]3O)[C@@H](O)[C@H]2O)C=CC1.[H+].[H+].[H+].[H+].[H+].[H+].[H+].[H+].[H+].[H+]>>*N[C@@H](COP(=O)([O-])OCC(C)(C)[C@@H](O)C(=O)NCCC(=O)NCCSC(=O)C(C)C(=O)/C(C)=C/CCC[C@@H](O)C[C@H](O)CCCCCCCCCCCCCCCCCCC)C(*)=O.O=C=O.O=C=O.O=C=O.O=C=O.O=C=O.NC(=O)C1=CC=C[N+]([C@@H]2O[C@H](COP(=O)([O-])OP(=O)([O-])OC[C@H]3O[C@@H](N4C=NC5=C4N=CN=C5N)[C@H](OP(=O)([O-])[O-])[C@@H]3O)[C@@H](O)[C@H]2O)=C1.NC(=O)C1=CC=C[N+]([C@@H]2O[C@H](COP(=O)([O-])OP(=O)([O-])OC[C@H]3O[C@@H](N4C=NC5=C4N=CN=C5N)[C@H](OP(=O)([O-])[O-])[C@@H]3O)[C@@H](O)[C@H]2O)=C1.NC(=O)C1=CC=C[N+]([C@@H]2O[C@H](COP(=O)([O-])OP(=O)([O-])OC[C@H]3O[C@@H](N4C=NC5=C4N=CN=C5N)[C@H](OP(=O)([O-])[O-])[C@@H]3O)[C@@H](O)[C@H]2O)=C1.NC(=O)C1=CC=C[N+]([C@@H]2O[C@H](COP(=O)([O-])OP(=O)([O-])OC[C@H]3O[C@@H](N4C=NC5=C4N=CN=C5N)[C@H](OP(=O)([O-])[O-])[C@@H]3O)[C@@H](O)[C@H]2O)=C1.NC(=O)C1=CC=C[N+]([C@@H]2O[C@H](COP(=O)([O-])OP(=O)([O-])OC[C@H]3O[C@@H](N4C=NC5=C4N=CN=C5N)[C@H](OP(=O)([O-])[O-])[C@@H]3O)[C@@H](O)[C@H]2O)=C1.CC(C)(COP(=O)([O-])OP(=O)([O-])OC[C@H]1O[C@@H](N2C=NC3=C2N=CN=C3N)[C@H](O)[C@@H]1OP(=O)([O-])[O-])[C@@H](O)C(=O)NCCC(=O)NCCS.CC(C)(COP(=O)([O-])OP(=O)([O-])OC[C@H]1O[C@@H](N2C=NC3=C2N=CN=C3N)[C@H](O)[C@@H]1OP(=O)([O-])[O-])[C@@H](O)C(=O)NCCC(=O)NCCS.CC(C)(COP(=O)([O-])OP(=O)([O-])OC[C@H]1O[C@@H](N2C=NC3=C2N=CN=C3N)[C@H](O)[C@@H]1OP(=O)([O-])[O-])[C@@H](O)C(=O)NCCC(=O)NCCS.CC(C)(COP(=O)([O-])OP(=O)([O-])OC[C@H]1O[C@@H](N2C=NC3=C2N=CN=C3N)[C@H](O)[C@@H]1OP(=O)([O-])[O-])[C@@H](O)C(=O)NCCC(=O)NCCS.CC(C)(COP(=O)([O-])OP(=O)([O-])OC[C@H]1O[C@@H](N2C=NC3=C2N=CN=C3N)[C@H](O)[C@@H]1OP(=O)([O-])[O-])[C@@H](O)C(=O)NCCC(=O)NCCS.[H]O[H].[H]O[H]
Status: approved, chemically balanced.

Enzymes curated in Swiss-Prot (14 proteins, 3 organisms):
- Mycobacterium tuberculosis (strain ATCC 25618 / H37Rv): ppsC (P96202; experimental; PMID:15749014, PMID:20553505); ppsE (P9WQE1; experimental; PMID:15749014, PMID:20553505); ppsD (P9WQE3; experimental; PMID:15749014, PMID:20553505); ppsB (P9WQE5; experimental; PMID:15749014, PMID:20553505); ppsA (P9WQE7; experimental; PMID:15749014, PMID:20553505)
- Mycobacterium bovis (strain ATCC BAA-935 / AF2122/97): ppsE (Q7TXL6; by similarity); ppsD (Q7TXL7; by similarity); ppsC (Q7TXL8; by similarity); ppsB (Q7TXL9; by similarity); ppsA (Q7TXM0; by similarity)
- Mycobacterium tuberculosis (strain CDC 1551 / Oshkosh): ppsE (P9WQE0; by similarity); ppsD (P9WQE2; by similarity); ppsB (P9WQE4; by similarity); ppsA (P9WQE6; by similarity)

Literature: PMID:15668773, PMID:15749014

Enzyme classification: EC 2.3.1.292, (phenol)carboxyphthiodiolenone synthase
Cross-references: MetaCyc RXN-17224
Rhea entry RHEA:57748.
